Causal activity model. Organism: Homo sapiens.

1. beta3-adrenergic receptor activity, enabled by ADRB3 [PMID 9769330]
   input: GNAI1 [PMID 9769330]
   occurs in: plasma membrane [GO_REF:0000033]
   part of: adenylate cyclase-inhibiting adrenergic receptor signaling pathway (part of negative regulation of cardiac muscle contraction) [PMID 9769330]
   small-molecule activator (+): (R)-noradrenaline(1+)
   directly positively regulates (+) step 2 (GNAI1 G protein activity) [PMID 37963465]

2. G protein activity, enabled by GNAI1 [PMID 33762731]
   occurs in: cytoplasmic side of plasma membrane [PMID 17635935]
   part of: adenylate cyclase-inhibiting G protein-coupled receptor signaling pathway [PMID 34239069]
   directly negatively regulates (-) step 3 (ADCY6 adenylate cyclase activity) [GO_REF:0000024]

3. adenylate cyclase activity, enabled by ADCY6 [PMID 17916776, PMID 23842570]
   output: 3',5'-cyclic AMP [PMID 17916776, PMID 23842570]
   part of: adenylate cyclase-inhibiting G protein-coupled receptor signaling pathway [GO_REF:0000024]

Gene products: ADCY6, ADRB3, GNAI1

Model: Signaling by noradrenaline mediated by ADRB3 receptor via G-alpha-i (inhibititory)_Inotropic inhibition (Human)